A KEGG ortholog group

Functional classification:
KEGG Orthology (KO) > Brite Hierarchies > Protein families: signaling and cellular processes > Secretion system
Secretion system > Type II secretion system > MSHA pilus biogenesis protein

Name of this ortholog: MSHA biogenesis protein MshP
KEGG ortholog K12286
Symbol: mshP

References:
Marsh JW and Taylor RK. Genetic and transcriptional analyses of the Vibrio cholerae mannose-sensitive hemagglutinin type 4 pilus gene locus. J Bacteriol 181:1110-7 (1999) PMID:9973335
